geranylgeranyl diphosphate = beta-araneosene + diphosphate
Rhea reaction RHEA:73991

Left side:
- geranylgeranyl diphosphate [geranylgeranyl diphosphate(3−)]: CHEBI:57533; formula C20H33O7P2, charge -3; SMILES CC(C)=CCCC(C)=CCCC(C)=CCCC(C)=CCOP(=O)([O-])OP(=O)([O-])[O-]
Right side:
- beta-araneosene [β-araneosene]: CHEBI:193074; formula C20H32, charge 0; SMILES CC(C)=C1CC[C@@]2(C)C/C=C(\C)CC/C=C(\C)CC[C@H]12
- diphosphate [diphosphate(3−)]: CHEBI:33019; formula HO7P2, charge -3; SMILES O=P([O-])([O-])OP(=O)([O-])O
Reaction SMILES (left to right): CC(C)=CCCC(C)=CCCC(C)=CCCC(C)=CCOP(=O)([O-])OP(=O)([O-])[O-]>>[H][C@]12CC/C(C)=C/CC/C(C)=C/C[C@]1(C)CCC2=C(C)C.O=P([O-])([O-])OP(=O)([O-])O
Status: approved, chemically balanced.

Enzymes curated in Swiss-Prot (1 proteins, 1 organisms):
- Dictyostelium purpureum (Slime mold): TPS10, Terpene synthase 10 (A0A385AJM5; physiological direction left-to-right; experimental; PMID:31621716)

Literature: PMID:31621716
